Relations of Homo sapiens SRRM4 in Comparative Toxicogenomics Database, through Pathway Commons
Gene-to-gene relations here were derived automatically, often by joining two papers through a shared chemical. They need not mean that one gene acts on the other.

SRRM4 has its expression controlled by NOG [PMID 27188386].
SRRM4 is affected by Resveratrol [PMID 23557933]; atrazine [PMID 22378314]; benzo[a]pyrene [PMID 27901495]; bisphenol A [PMID 29275510, 30816183, 31601247, 34947998]; dorsomorphin [PMID 27188386]; entinostat [PMID 27188386]; methylmercury chloride [PMID 28001369]; paracetamol [PMID 22230336]; sodium arsenite [PMID 29301061]; sunitinib [PMID 31533062]; trichostatin A [PMID 26272509, 27188386]; valproic acid [PMID 25979313, 26272509, 27188386]; vorinostat [PMID 27188386].